Ortholog: cilia- and flagella-associated protein 65
KEGG ortholog K24226
Symbol: CFAP65

Genes in model organisms
- Homo sapiens (human): CFAP65
- Rattus norvegicus (rat): Cfap65
